Reaction: (9Z)-octadecenoyl-CoA + H2O = octadecenoate + CoA
Not balanced or not checked.
Compounds:
- (9Z)-octadecenoyl-CoA (MNXM1364155; chebi:57387), C39H64N7O17P3S, charge -4, SMILES CCCCCCCC/C=C\CCCCCCCC(=O)SCCNC(=O)CCNC(=O)[C@H](O)C(C)(C)COP(=O)([O-])OP(=O)([O-])OC[C@H]1O[C@@H](N2C=NC3=C2N=CN=C3N)[C@H](O)[C@@H]1OP(=O)([O-])[O-]
- H2O (WATER; mnx:WATER), H2O, charge 0, SMILES [H]O[H]
- octadecenoate (MNXM65309; chebi:78049), CO2*, charge -1, SMILES [*]C(=O)[O-]
- CoA (MNXM727276; chebi:57287), C21H32N7O16P3S, charge -4, SMILES CC(C)(COP(=O)([O-])OP(=O)([O-])OC[C@H]1O[C@@H](N2C=NC3=C2N=CN=C3N)[C@H](O)[C@@H]1OP(=O)([O-])[O-])[C@@H](O)C(=O)NCCC(=O)NCCS

The same reaction in each source database:
- ModelSEED: H2O + Octadecenoyl-CoA = CoA + 2 H+ + octadecenoate

Names: fatty-acid-CoA thioesterase (octadecenoate); FACOAE181

Source identifiers: ModelSEED rxn08445
MetaNetX MNXR135803
